Organism: Homo sapiens
Source: miRTarBase
Content: experimentally tested microRNA to target interactions; genes are those of the organism named

Repressed targets with strong evidence (1):
- HDAC6 (histone deacetylase 6): Luciferase reporter assay (site UCCCGUGGUGGGUAUGGGGGA); PMID 24216476

Weak evidence from HITS-CLIP, PMID 19536157 (1):
- PCDH17 (protocadherin 17)

Weak evidence from HITS-CLIP, PMID 23313552 (1):
- CLPB (ClpB family mitochondrial disaggregase)

Weak evidence from HITS-CLIP, PMID 23824327 (4):
- ZNF281 (zinc finger protein 281)
- PCDH19 (protocadherin 19)
- CSRNP3 (cysteine and serine rich nuclear protein 3)
- EEF1B2 (eukaryotic translation elongation factor 1 beta 2)

Weak evidence from PAR-CLIP, PMID 20371350 (15):
TRIM27 RRP1B LCOR SLC16A1 ZWINT ARPIN-AP3S2 NRARP SECISBP2L KRT33B FTH1 MAP3K21 ZNF267 CNTLN TNRC6C AP3S2

Weak evidence from PAR-CLIP, PMID 21572407 (20):
RPS6KA5, RNPS1, ISG20L2, RPS3, TSNAX, PDCD4, MPRIP, ZFX, CDCA4, VPS4B, RPRM, CA12, PXK, RCC2, HOXA9, ARHGAP11A, SLC9A7, TRIB1, LEPROT, PRUNE2

Weak evidence from PAR-CLIP, PMID 22012620 (8):
- CLCN3 (Cl-/H+ antiporter 3)
- LRRC41 (leucine rich repeat containing 41)
- NPEPPS (aminopeptidase puromycin sensitive)
- PARP2 (poly(ADP-ribose) polymerase 2)
- SLC5A3 (solute carrier family 5 member 3)
- SYT4 (synaptotagmin 4)
- VEGFC (vascular endothelial growth factor C)
- ZNF552 (zinc finger protein 552)

Weak evidence from PAR-CLIP, PMID 22100165 (5):
- OPHN1 (oligophrenin 1)
- PCDH9 (protocadherin 9)
- MTIF2 (mitochondrial translational initiation factor 2)
- ALG13 (ALG13 UDP-N-acetylglucosaminyltransferase subunit)
- SLC38A1 (solute carrier family 38 member 1)

Weak evidence from PAR-CLIP, PMID 22291592 (1):
- PLAAT3 (phospholipase A and acyltransferase 3)

Weak evidence from PAR-CLIP, PMID 23446348 (7):
CD55, HNRNPA3, LONRF2, SLC2A8, SRPK1, TOMM5, ZBTB6

Weak evidence from PAR-CLIP, PMID 23592263 (27):
BLOC1S2, CDKN1A, CDKN1B, CMKLR1, CRTAP, CTNND1, DDX6, FAM217B, FYTTD1, FZD7, G3BP1, GABPB1, HNRNPA1, HOXC13, IGF2R, LATS2, MAP9, NUFIP2, PAX5, PEDS1, PEDS1-UBE2V1, POFUT3, STC2, SYNJ2BP, TAB2,
TMEM59, UBE2V1

Weak evidence from PAR-CLIP, PMID 24398324 (1):
RAB25

Weak evidence from PAR-CLIP, PMID 26701625 (2):
- MLF2 (myeloid leukemia factor 2)
- NIP7 (nucleolar pre-rRNA processing protein NIP7)

Weak evidence from PAR-CLIP, PMID 27292025 (2):
CXCL5, IPO7

microRNA: hsa-miR-548m
